# S15 regulon

Organism: Loktanella vestfoldensis SKA53
Source: RegPrecise 3
Regulator type: RNA regulatory element
Size: 1 genes in 1 operons
Method: comparative genomics reconstruction; positions are relative to the first gene's start codon

Regulated operons:
- rpsO. Element: CGGGCCTTGCTGGAC... at -60 (score 21.5). Genes: rpsO (SKA53_12563): SSU ribosomal protein S15p (S13e).

Biological process: Ribosome biogenesis
Regulator family: RF00114
Regulog: S15 - Rhodobacterales
